Organism: Thiobacillus denitrificans (strain ATCC 25259 / T1)

Sub-pathway: chorismate from D-erythrose 4-phosphate and phosphoenolpyruvate
Step 2 of 7: 3-dehydroquinate synthase, gene aroB (Tbd_0315), UniProt Q3SLY4, EC 4.2.3.4
  7-phospho-2-dehydro-3-deoxy-D-arabino-heptonate = 3-dehydroquinate + phosphate [RHEA:21968]
  Cofactors: Co(2+), Zn(2+), NAD(+)
  Location: Cytoplasm
  Function: Catalyzes the conversion of 3-deoxy-D-arabino-heptulosonate 7-phosphate (DAHP) to dehydroquinate (DHQ).
  Evidence for the pathway: by sequence model
Step 4 of 7: Shikimate dehydrogenase (NADP(+)), gene aroE (Tbd_2504), UniProt Q3SFZ9, EC 1.1.1.25
  shikimate + NADP(+) = 3-dehydroshikimate + NADPH + H(+) [RHEA:17737]
  Evidence for the pathway: by sequence model
Step 5 of 7: Shikimate kinase, gene aroK (Tbd_0207), UniProt Q3SM89, EC 2.7.1.71
  shikimate + ATP = 3-phosphoshikimate + ADP + H(+) [RHEA:13121]
  Cofactors: Mg(2+)
  Location: Cytoplasm
  Function: Catalyzes the specific phosphorylation of the 3-hydroxyl group of shikimic acid using ATP as a cosubstrate.
  Evidence for the pathway: by sequence model
Step 6 of 7: 3-phosphoshikimate 1-carboxyvinyltransferase, gene aroA (Tbd_0954), UniProt Q3SK83, EC 2.5.1.19
  3-phosphoshikimate + phosphoenolpyruvate => 5-O-(1-carboxyvinyl)-3-phosphoshikimate + phosphate [RHEA:21256]
  Location: Cytoplasm
  Function: Catalyzes the transfer of the enolpyruvyl moiety of phosphoenolpyruvate (PEP) to the 5-hydroxyl of shikimate-3-phosphate (S3P) to produce enolpyruvyl shikimate-3-phosphate and inorganic phosphate.
  Evidence for the pathway: by sequence model
Step 7 of 7: Chorismate synthase, gene aroC (Tbd_0666), UniProt Q3SL02, EC 4.2.3.5
  5-O-(1-carboxyvinyl)-3-phosphoshikimate = chorismate + phosphate [RHEA:21020]
  Cofactors: FMNH2
  Evidence for the pathway: by sequence model

Pathway: chorismate biosynthesis (metabolic intermediate biosynthesis) in Thiobacillus denitrificans (strain ATCC 25259 / T1).
